Reaction: 1-decanoyl-CoA = (2E)-decenoyl-CoA
Not balanced or not checked.
Compounds:
- 1-decanoyl-CoA (MNXM1092837; biggM:decoa)
- (2E)-decenoyl-CoA (MNXM1104631; chebi:61406), C31H48N7O17P3S, charge -4, SMILES CCCCCCC/C=C/C(=O)SCCNC(=O)CCNC(=O)[C@H](O)C(C)(C)COP(=O)([O-])OP(=O)([O-])OC[C@H]1O[C@@H](N2C=NC3=C2N=CN=C3N)[C@H](O)[C@@H]1OP(=O)([O-])[O-]

The same reaction in each source database:
- BiGG: Trans-Dec-2-enoyl-CoA = 1-decanoyl-CoA

Names: Decenyl coa cis trans isomerization cis dec 3 enoyl CoA

Source identifiers: BiGG 23CTI1
MetaNetX MNXR153840
